# Moclobemide Drug Metabolism Action Pathway (PW145258)

Organism: Homo sapiens
Category: Drug Action

## Compounds and other labels in the diagram
Moclobemide